MNXR176719: RXN-1541.c

Reaction: H(+) (MNXM1) + O2 (MNXM735438) + naringenin (MNXM738153) + NADPH (MNXM738702) = (2R,3S)-2,4',5,7-tetrahydroxyisoflavanone (MNXM2322) + NADP(+) (MNXM5) + H2O (WATER)
Mass and charge balanced.
EC numbers: 1.14.13.-

The same reaction in each source database:
- ModelSEED rxn23710 (RXN-1541.c): NADPH + O2 + H+ + Naringenin = H2O + NADP + 2-Hydroxy-2,3-dihydrogenistein
